pyruvate fermentation to acetate and lactate I

Organism: Mycoplasma genitalium G37
Source: MgenCyc 16.0

Identifier: P41_PWY
Pathway class: Pathway
